Organism: Homo sapiens
Source: CORUM
Cell line: CHP-100 human neuroepithelioma cells
Purification: two hybrid; coimmunoprecipitation; confocal microscopy
Reference: PMID 12873973

Subunits (2):
- RTN1 (reticulon 1): Reticulon-1
- UGCG (UDP-glucose ceramide glucosyltransferase): Ceramide glucosyltransferase

Complex: RTN1-UGCG complex
RTN-1C not only interacts with GCS at Golgi/ER interface but also modulates its catalytic activity in situ. It was found that overexpression of RTN1-C sensitizes CHP-100 cells to fenretinide-induced apoptosis.
Synonyms: RTN1-C-UGCG complex
Functions: Golgi membrane; glucosylceramide biosynthetic process; regulation of apoptotic process
